L-arginine biosynthesis in Schizosaccharomyces pombe (strain 972 / ATCC 24843) (Fission yeast)

Class: Amino-acid biosynthesis

Sub-pathway: L-ornithine and N-acetyl-L-glutamate from L-glutamate and N(2)-acetyl-L-ornithine (cyclic)
Step 1 of 1: Arginine biosynthesis bifunctional protein ArgJ, mitochondrial, gene SPBC1271.14, UniProt O94346, EC 2.3.1.35, 2.3.1.1
  N(2)-acetyl-L-ornithine + L-glutamate = N-acetyl-L-glutamate + L-ornithine [RHEA:15349]
  L-glutamate + acetyl-CoA = N-acetyl-L-glutamate + CoA + H(+) [RHEA:24292]
  Location: Mitochondrion matrix
  Evidence for the pathway: by sequence model

Sub-pathway: N(2)-acetyl-L-ornithine from L-glutamate
Step 1 of 4: Arginine biosynthesis bifunctional protein ArgJ, mitochondrial, gene SPBC1271.14, UniProt O94346, EC 2.3.1.35, 2.3.1.1
  N(2)-acetyl-L-ornithine + L-glutamate = N-acetyl-L-glutamate + L-ornithine [RHEA:15349]
  L-glutamate + acetyl-CoA = N-acetyl-L-glutamate + CoA + H(+) [RHEA:24292]
  Location: Mitochondrion matrix
  Evidence for the pathway: by sequence model
Step 1 of 4: Amino-acid acetyltransferase, mitochondrial, gene arg6, UniProt O94330, EC 2.3.1.1
  L-glutamate + acetyl-CoA = N-acetyl-L-glutamate + CoA + H(+) [RHEA:24292]
  Location: Mitochondrion
Step 2 of 4: Protein arg11, mitochondrial, gene arg11, UniProt P31318, EC 1.2.1.38, 2.7.2.8
  N-acetyl-L-glutamate 5-semialdehyde + phosphate + NADP(+) = N-acetyl-L-glutamyl 5-phosphate + NADPH + H(+) [RHEA:21588] PMID:1313366
  N-acetyl-L-glutamate + ATP = N-acetyl-L-glutamyl 5-phosphate + ADP [RHEA:14629] PMID:1313366
  Regulation: The kinase activity is inhibited by arginine.
  Location: Mitochondrion
  Evidence for the pathway: curator inference (PMID:1313366)
Step 3 of 4: Protein arg11, mitochondrial, gene arg11, UniProt P31318, EC 1.2.1.38, 2.7.2.8
  N-acetyl-L-glutamate 5-semialdehyde + phosphate + NADP(+) = N-acetyl-L-glutamyl 5-phosphate + NADPH + H(+) [RHEA:21588] PMID:1313366
  N-acetyl-L-glutamate + ATP = N-acetyl-L-glutamyl 5-phosphate + ADP [RHEA:14629] PMID:1313366
  Regulation: The kinase activity is inhibited by arginine.
  Location: Mitochondrion
  Evidence for the pathway: curator inference (PMID:1313366)
Step 4 of 4: Probable acetylornithine aminotransferase, mitochondrial, gene arg1, UniProt O74548, EC 2.6.1.11
  N(2)-acetyl-L-ornithine + 2-oxoglutarate = N-acetyl-L-glutamate 5-semialdehyde + L-glutamate [RHEA:18049]
  Cofactors: pyridoxal 5'-phosphate
  Location: Mitochondrion matrix

Sub-pathway: carbamoyl phosphate from bicarbonate
Step 1 of 1: Carbamoyl phosphate synthase arginine-specific large chain, mitochondrial, gene arg4, UniProt O94313, EC 6.3.4.16, 6.3.5.5
  hydrogencarbonate + L-glutamine + 2 ATP + H2O = carbamoyl phosphate + L-glutamate + 2 ADP + phosphate + 2 H(+) [RHEA:18633]
  hydrogencarbonate + NH4(+) + 2 ATP = carbamoyl phosphate + 2 ADP + phosphate + 2 H(+) [RHEA:18029]
  Cofactors: Mg(2+), Mn(2+)
  Location: Mitochondrion
  Evidence for the pathway: curator inference
Step 1 of 1: Carbamoyl phosphate synthase arginine-specific small chain, gene arg5, UniProt O60060, EC 6.3.5.5
  hydrogencarbonate + L-glutamine + 2 ATP + H2O = carbamoyl phosphate + L-glutamate + 2 ADP + phosphate + 2 H(+) [RHEA:18633]
  L-glutamine + H2O = L-glutamate + NH4(+) [RHEA:15889]
  Location: Mitochondrion. Cytoplasm
  Function: Small subunit of the arginine-specific carbamoyl phosphate synthase (CPSase). CPSase catalyzes the formation of carbamoyl phosphate from the ammonia moiety of glutamine, carbonate, and phosphate donated by ATP, the first step of the arginine biosynthetic pathway (Ref.3). The small subunit (glutamine amidotransferase) binds and cleaves glutamine to supply the large subunit with the substrate ammonia (By similarity).
  Evidence for the pathway: curator inference

Sub-pathway: L-arginine from L-ornithine and carbamoyl phosphate
Step 1 of 3: Ornithine carbamoyltransferase, mitochondrial, gene arg3, UniProt P31317, EC 2.1.3.3
  carbamoyl phosphate + L-ornithine => L-citrulline + phosphate + H(+) [RHEA:19513] PMID:1313366, PMID:18849471
  Location: Mitochondrion matrix
  Function: Ornithine carbamoyltransferase involved in the synthesis of arginine from glutamate via ornithine and the urea cycle.
  Evidence for the pathway: curator inference (PMID:1313366, PMID:18849471)
Step 2 of 3: Argininosuccinate synthase, gene arg12, UniProt O94354, EC 6.3.4.5
  L-citrulline + L-aspartate + ATP = 2-(N(omega)-L-arginino)succinate + AMP + diphosphate + H(+) [RHEA:10932] PMID:15704224
  Location: Cytoplasm
  Evidence for the pathway: curator inference (PMID:15704224)
Step 3 of 3: Argininosuccinate lyase, gene arg7, UniProt P40369, EC 4.3.2.1
  2-(N(omega)-L-arginino)succinate = fumarate + L-arginine [RHEA:24020] PMID:1868575
  Evidence for the pathway: curator inference (PMID:1868575)
Step 3 of 3: Probable argininosuccinate lyase, gene argx, UniProt P50514, EC 4.3.2.1
  2-(N(omega)-L-arginino)succinate = fumarate + L-arginine [RHEA:24020]
